Protein: CASS4 (Cas scaffold protein family member 4)
Species: Homo sapiens
Database: PhosphoSitePlus regulatory sites
Protein type: Adaptor/scaffold
UniProt: Q9NQ75

Modified sites with a known effect (1):
- Y350 phosphorylation: QNTKPNIyDIPKATS | function: molecular association, regulation | protein binding: Arg (effect not reported) | PMID 23322602
